Organism: Theileria annulata Ankara
Source: Library of Apicomplexan Metabolic Pathways (LAMP)

Enzymes:
- Oxidoreductase; EC Number: 1.14.-.-; Gene id: Missing in annotation
- Sphingosine N-acyltransferase; EC Number: 2.3.1.24; Gene id: TA12945
- Ceramide glucosyltransferase; EC Number: 2.4.1.80; Gene id: TA14850
- UTP-glucose-1-phosphate uridylyltransferase; EC Number: 2.7.7.9; Gene id: TA20605
- Sphingomyelin synthase; EC Number: 2.7.8.27; Gene id: TA10800
- Ceramide cholinephosphotransferase; EC Number: 2.7.8.3; Gene id: TA10795
- Sphingomyelin phosphodiesterase; EC Number: 3.1.4.12; Gene id: TA09680
- Long-chain-fatty-acid-CoA-ligase; EC Number: 6.2.1.3; Gene id: TA15995
- Long-chain-fatty-acid-CoA-ligase; EC Number: 6.2.1.3; Gene id: TA18970
- Long-chain-fatty-acid-CoA-ligase; EC Number: 6.2.1.3; Gene id: TA20445
- Neutral-sphingomyelinase activator; EC Number: none; Gene id: TA04385

The pathway described above is: Sphingomyelin and ceramide metabolism

Sphingolipids are a class of lipids which possesses sphingoid bases such as sphingosine as backbone. Like other membrane phospholipids, sphingolipids are ampipathic possessing hydrophilic heads and hydrophobic tails. Sphingolipids are important in various cell signalling processes as first and second messengers including cell proliferation, differentiation and apoptosis in higher eukaryotes. They are also important constituents of lipid rafts of cell membranes. The simplest sphingolipids is ceramide which has very limited hydrophilicity as it only has 2 hydroxyl groups and no other polar groups are present. In addition to its role in signalling processes, it is also the precursor for the biosynthesis of other complex sphingolipids [1]. Animals possess two different types of these complex sphingolipids, which are sphiongophospholipids and glycosphingolipids respectively. The main sphingophospholipid in mammals is sphingomyelin. Sphingomyelin possesses a phosphocholine group attached to the ceramide backbone. The glycosphingolipids are molecules which have sugar residues attached to the ceramide backbone. The three different types of glycosphingolipids are cerebrosides (1 sugar moiety attached to hydroxyl-group in ceramide), globosides (more than 1 sugar groups attached to ceramide) and gangliosides (at least 1 N-acetylneuraminic acid residue is attached to the sugar chain). In contrast to animals, inositol phosphorylceramide is generated from ceramide in plants, fungi and kinetoplastids such as Trypanosoma and Leishmania [2].
The apicomplexan parasites Plasmodium falciparum and Toxoplasma gondii can de novo synthesise sphingomyelin and glucosylceramide. In addition, they also utilise ceramide derived from host sphingolipids via the action of the enzyme sphingomyelinase (sphingomyelin phosphodiesterase). There are biochemical evidences available for P. falciparum to suggest the importance of both de novo synthesis [3, 4] and salvage [4, 5] mechanisms. The depletion of glucosylceramides and inhibition of intra-erythrocyte parasite growth with ceramide glucosyltransferase (glucosylceramide synthase) inhibitor threo-PPMP in P. falciparum suggests the importance of glucosylceramide synthesis [6].
The analysis of Piroplasma genomes shows that they possess the enzymes for the de novo synthesis of sphingomyelin and glucosylceramide from sphinganine. The sphingolipid desaturase, the oxidoreductase enzyme in the ceramide synthesis is missing in the gene models as in P. falciparum. There are two different enzymes which catalyse the synthesis of sphingomyelin from ceramide are present among apicomplexans. They are sphingomyelin synthase and ceramide cholinephosphotransferase. Of these sphingomyelin synthase is present in Theileria parva and Theileria annulata and ceramide cholinephosphotransferase is present in T. annulata and Babesia bovis. The enzyme sphingomyelinase catalysing salvage of host sphingomyelin into ceramide is also present in these Piroplasma species. These suggest that Piroplasma species can synthesise sphingomyelin in addition to the salvage from host.

Sources and fates of metabolites:
- substrate Sphinganine, from Host
- substrate Fatty acid, from Host
- substrate Glucose-1P, from Glycolysis
- substrate CDP-Choline, from Phosphatidylcholine metabolism
- product Choline phosphate, used in Phosphatidylcholine metabolism
- substrate Phosphatidylcholine, from Phosphatidylcholine metabolism
- product 1,2-Diacylglycerol, used in Phosphatidylethanolamine metabolism
- substrate Sphingomyelin, from Host
- product Sphingomyelin/Glucosylceramide, used in Membranes
